Relations of Homo sapiens AKAP8L in Comparative Toxicogenomics Database, through Pathway Commons
Pathway Commons computed the links between genes from records about chemicals. Many just mean that two genes share a chemical or a treatment in the cited papers.

AKAP8L has its expression controlled by NOG [PMID 27188386].
AKAP8L has its state changed by OGA.
AKAP8L is affected by Arsenic Trioxide [PMID 20458559]; FR900359 [PMID 37730182]; Lactic Acid [PMID 30851411]; N(alpha)-methyl-L-tryptophan [PMID 31054353]; acrolein [PMID 32699268]; alpha-pinene [PMID 32699268]; aristolochic acid A [PMID 33212167]; benzo[a]pyrene [PMID 27901495]; benzo[a]pyrene diol epoxide I [PMID 20018196, 20382639]; cobalt dichloride [PMID 19376846]; copper(II) sulfate [PMID 19549813]; cyclosporin A [PMID 25562108]; deguelin [PMID 33512557]; deoxynivalenol [PMID 31863870, 35307453]; dorsomorphin [PMID 27188386]; enzyme inhibitor [PMID 23301498]; ethyl methanesulfonate [PMID 23649840]; formaldehyde [PMID 23649840]; methyl methanesulfonate [PMID 23649840]; methylarsonous acid [PMID 24625837]; ozone [PMID 32699268]; ribonucleotide; sunitinib [PMID 31533062]; thimerosal [PMID 27188386]; trichostatin A [PMID 24935251].
AKAP8L is affected by urethane [PMID 28818685]; valproic acid [PMID 17963808, 21427059, 23179753, 25979313, 27188386, 37505509]; volatile organic compound [PMID 32699268]; vorinostat [PMID 27188386].